Organism: Homo sapiens

Regulation collected from pathway and interaction resources:
- LAG3 (Lymphocyte activation gene 3 protein) inhibits [this complex] [SIGNOR; PMID 35413245]

Target: CHEBI:166824+CHEBI:53000+HLA-DOA+HLA-DRB1
Identifier: complex of CHEBI:166824_CHEBI:53000_P01912_P06340